Organism: Homo sapiens
Source: CORUM
Cell line: HEK293 cells
Purification: bioluminescence resonance energy transfer; coimmunoprecipitation
Reference: PMID 23105096

Subunits (2):
- ADRA2B (adrenoceptor alpha 2B): Alpha-2B adrenergic receptor
- RAB26 (RAB26, member RAS oncogene family): Ras-related protein Rab-26

Complex: ADRA2B-RAB26 complex
Rab26 directly and activation-dependently interacted with alpha-2B adrenergic receptor, specifically the third intracellular loop. The small GTPase Rab26 regulates the Golgi to cell surface traffic of alpha-2 adrenergic receptors, likely through a physical interaction (PMID: 23105096).
Functions: G protein-coupled receptor signaling pathway; Golgi to plasma membrane protein transport; adrenergic receptor signaling pathway
